Drug: Pemafibrate (JAN)
KEGG drug D10711
Also called: Parmodia (TN)

[Properties]
  Formula: C28H30N2O6
  Exact mass: 490.2104
  Mol weight: 490.55

[Efficacy]
  Antihyperlipidemic, Triglyceride synthesis inhibitor, Peroxisome proliferator-activated receptor (PPAR) alpha agonist

[Targets]
  NR1C1 (PPARA)

[Metabolism]
  Enzyme: CYP3A, CYP2C9, CYP2C8
  Transporter: SLCO1B1, SLCO1B3

[Class]
  Hypolipidemic agent
  DG01946  Hypolipidemic agent
  DG01733  PPAR alpha agonist
  DG01547  Fibrate
  Metabolizing enzyme substrate
  DG02918  CYP2C8 substrate
  DG01642  CYP2C9 substrate
  DG01633  CYP3A/CYP3A4 substrate
  Transporter substrate
  DG02856  SLCO1B1 substrate
  DG02932  SLCO1B3 substrate

[Classification]
  Anatomical Therapeutic Chemical (ATC) classification > C CARDIOVASCULAR SYSTEM > C10 LIPID MODIFYING AGENTS > C10A LIPID MODIFYING AGENTS, PLAIN > C10AB Fibrates > C10AB12 Pemafibrate
  Therapeutic category of drugs in Japan > 2  Agents affecting individual organs > 21  Cardiovascular agents > 218  Hyperlipidemia agents > 2183  Clofibrates
  Drug groups > Hypolipidemic agent > DG01946  Hypolipidemic agent > DG01733  PPAR alpha agonist > DG01547  Fibrate
  Drug groups > Metabolizing enzyme substrate > DG02918  CYP2C8 substrate
  Drug groups > Metabolizing enzyme substrate > DG01642  CYP2C9 substrate
  Drug groups > Metabolizing enzyme substrate > DG01633  CYP3A/CYP3A4 substrate
  Drug groups > Transporter substrate > DG02856  SLCO1B1 substrate
  Drug groups > Transporter substrate > DG02932  SLCO1B3 substrate
  Drug classes > Cardiovascular agent > DG01946  Hypolipidemic agent
  Target-based classification of drugs > Nuclear receptors > Thyroid hormone like receptors > Peroxisome proliferator-activated receptor (PPAR) > NR1C1 (PPARA)
  New drug approvals in Japan [br08318.html] > Drugs with new active ingredients
  New drug approvals in the USA, Europe and Japan [br08328.html] > Approval dates by FDA, EMA and PMDA
  Drug metabolizing enzymes and transporters [br08309.html] > Drug metabolizing enzymes
  Drug metabolizing enzymes and transporters [br08309.html] > Drug transporters

[Comment]
  Therapeutic category: 2183
  ATC code: C10AB12
  Product: D10711<JP>

[Cross-references]
  CAS: 848259-27-8
  PubChem: 254741672
  PDB-CCD: P7F[PDBj]
